One subsystem of Published model iCR744, a genome-scale metabolic model of an organism that the file does not name: 3 reactions and 2 genes.
The model file names no subsystems; reactions are grouped by the subsystem or pathway that their identifiers have in BiGG, VMH, KEGG or MetaCyc, so a group may be only a fragment of its pathway.

1. glyoxalate carboligase, EC 4.1.1.47
   2 glx + h => 2h3opp + co2  (cytoplasm)

2. 2-hydroxy-3-oxopropionate reductase (NAD), EC 1.1.1, 1.1.1.60
   glyc-R + nad <=> 2h3opp + h + nadh  (cytoplasm)
   Genes: Rfer_3038

3. 1,4-alpha-glucan branching enzyme
   14glun => glycogen  (cytoplasm)
   Genes: Rfer_2162

Subsystem: Carbohydrates and related molecules